Organism: Homo sapiens

Regulation collected from pathway and interaction resources:
E2F4 (Transcription factor E2F4) regulates transcription of [this gene product] [HTRIdb; PMID 17531812]

Intercellular roles and location: intracellular

Target: RIMOC1
Identifier: A6NDU8
Protein name: RAB7A-interacting MON1-CCZ1 complex subunit 1